Olfr854 (MGI:MGI:3030688)
Organism: Mus musculus
Type: Gene Ontology causal activity model

Annotated activities:
- Or7g34 acts causally upstream of or within G protein-coupled receptor signaling pathway [PMID 14611657]
- Or7g34 acts causally upstream of or within sensory perception of smell [PMID 14611657]
- Or7g34 has olfactory receptor activity [PMID 14611657]
Other statements:
- Or7g34 (located in membrane) [PMID 14611657]